Target family: Immune checkpoint catalytic receptors
Class: catalytic receptor

Members:
- CD40: CD40 (CD40 molecule)
- herpes virus entry mediator: TNFRSF14 (TNF receptor superfamily member 14)